Candidate Homo sapiens genes, from OCR of the figure and alias matching: GRB2, PLCG1, SRC

Caption: The proposed model for the interaction between PyVmT and IR or IGF-IR. In the quiescent cell, PyVmT and IR or IGF-IR form a preexisting complex. Insulin and IGF-I activate their receptors, increase their association with PyVmT and stimulate its tyrosine phosphorylation. This enhances the recruitment of Src or PLCγ1, which are key oncogenic molecules in PyVmT-induced malignant transformation. In addition, Src is important for insulin-and IGF-I-mediated signalling through the MAPK pathway. These data imply that PyVmT physically and functionally interacts with IR and IGF-IR. PyVmT requires IR and IGF-IR for its full activation and for the recruitment of Src and PLCγ1 to promote tumourigenesis, whereas PyVmT-activated Src is necessary for insulin- and IGF-I-mediated signal transduction through the MAPK pathway.
Paper: Physical and functional interaction between polyoma virus middle T antigen and insulin and IGF-I receptors is required for oncogene activation and tumour initiation. R Novosyadlyy, et al. Oncogene. 2009 Oct 1;28(39):3477-3486. PMC2756316, F5
Pathway figure: Proposed model for the interaction between PyVmT and IR or IGF-IR
